A mathematical model

74. _2_3_SynthACCOA: ACCOA => (nothing)
   rate = cell * k1 * ACCOA
   with k1 = 0.697996
75. _2_4_SynthMCOA: MCOA => (nothing)
   rate = cell * k1 * MCOA
   with k1 = 0.0925
76. _1_5_GluD: AKG + NADPH => LGLU + NADP
   rate = cell * Bi__irreversible(vmax, AKG, NADPH, Kma, Kmb)
   with vmax = 0.1716, Kma = 0.465, Kmb = 0.037
77. _1_6_AspAT: OAA + LGLU <=> ASP + AKG
   rate = cell * Function_for__1_6_AspAT(OAA, LGLU, ASP, AKG, Keq, Kma, Kmp, Kmb, Kmq, Vmax)
   with Keq = 3.2, Kma = 19.07, Kmp = 0.437, Kmb = 0.19, Kmq = 2.94, Vmax = 2.5548
78. _1_7_AspC: ASP => BA
   rate = cell * Henri_Michaelis_Menten__irreversible(ASP, Km, V)
   with Km = 0.155, V = 57
79. _2_5_SynthLGLU: LGLU => (nothing)
   rate = cell * k1 * LGLU
   with k1 = 0.3826
80. _2_6_SynthASP: ASP => (nothing)
   rate = cell * k1 * ASP
   with k1 = 0.0518
81. _2_7_SynthBA: BA => (nothing)
   rate = cell * k1 * BA
   with k1 = 1e-05
82. _4_1_McoaR: MCOA + NADPH => MSA + NADP
   rate = cell * Bi__irreversible(vmax, MCOA, NADPH, Kma, Kmb)
   with vmax = 5000, Kma = 0.3, Kmb = 0.025
83. _4_2_MsaR: MSA + NADPH => 3HP + NADP
   rate = cell * Bi__irreversible(vmax, MSA, NADPH, Kma, Kmb)
   with vmax = 11500, Kma = 0.07, Kmb = 0.07
84. _7_1_XCH_AA1: AA <=> AAp
   rate = Function_for_XCH_RMM(Vmax, AA, AAp, Km)
   with Vmax = 100, Km = 10
85. _7_2_XCH_AA2: AAp <=> AAx
   rate = Function_for_XCH_RMM(Vmax, AAp, AAx, Km)
   with Vmax = 100, Km = 10
86. _7_3_XCH_GLY1: GLY <=> GLYp
   rate = Function_for_XCH_RMM(Vmax, GLY, GLYp, Km)
   with Vmax = 100, Km = 10
87. _7_4_XCH_GLY2: GLYp <=> GLYx
   rate = Function_for_XCH_RMM(Vmax, GLYp, GLYx, Km)
   with Vmax = 100, Km = 10
88. _7_5_XCH_BA1: BA <=> BAp
   rate = Function_for_XCH_RMM(Vmax, BA, BAp, Km)
   with Vmax = 100, Km = 10
89. _7_6_XCH_BA2: BAp <=> BAx
   rate = Function_for_XCH_RMM(Vmax, BAp, BAx, Km)
   with Vmax = 100, Km = 10
90. _6_1_3hpcoaS: 3HP + COA + ATP => 3HPCOA + 2 P + AMP
   rate = cell * Function_for__6_1_3hpcoaS(Vmax, _3HP, COA, ATP, KmACE, KmATP, KmCOA)
   with Vmax = 3600, KmACE = 0.015, KmATP = 0.01, KmCOA = 0.05
91. _6_2_3hpcoaDH: 3HPCOA => AACOA
   rate = cell * Henri_Michaelis_Menten__irreversible(_3HPCOA, Km, V)
   with Km = 0.06, V = 9600
92. _6_3_AcoaTioE: AACOA => AA + COA
   rate = cell * Henri_Michaelis_Menten__irreversible(AACOA, Km, V)
   with Km = 0.167, V = 55
93. _1_8_GlyD: GLY + NAD => DHA + NADH
   rate = cell * Rate_Law_for__1_8_GlyDh(Vmax, GLY, J3, L3, NAD, K3)
   with Vmax = 14.72, J3 = 47.8, L3 = 0.98, K3 = 1.385
94. _1_9_DhaPT: DHA + PEP => DAP + PYR
   rate = cell * k1 * DHA * PEP
   with k1 = 0.0586

Rules and equations
- MgATP = MG * ATP / (KdATPMg + MG)
- MgADP = MG * ADP / (KdADPMg + MG)
- MgFDP = MG * FDP / (KdFDPMg + MG)

Functions
- Henri_Michaelis_Menten__irreversible(substrate, Km, V) = V * substrate / (Km + substrate)
- Bi__irreversible(vmax, A, B, Kma, Kmb) = vmax * A * B / (Kma * Kmb + A * Kmb + B * Kma + A * B)
- Function_for_FBA(DAP, FDP, GAP, Keq, KmDAP, KmFDP, KmGAP, KmPEP, PEP, Vmax) = Vmax * (FDP - DAP * GAP / Keq) / KmFDP / (1 + FDP / KmFDP + DAP / KmDAP + DAP / KmDAP * GAP / KmGAP + PEP / KmPEP)
- Function_for_GPM(Keq, KmPGA2, KmPGA3, PGA2, PGA3, Vmax) = Vmax * (PGA3 - PGA2 / Keq) / KmPGA3 / (1 + PGA3 / KmPGA3 + PGA2 / KmPGA2)
- Function_for_PGI(F6P, G6P, Keq, KmF6P, KmG6P, KmPEP, PEP, Vmax, PGN, KmPGN) = Vmax * (G6P - F6P / Keq) / KmG6P / (1 + F6P / KmF6P + G6P / KmG6P + PEP / KmPEP + PGN / KmPGN)
- Function_for_PFK(ATP, F6P, FDP, KefrADP, KefrPEP, KeftADP, KeftPEP, Keq, KirADP, KirATP, KirF6P, KirFDP, KitADP, KitATP, KitF6P, KitFDP, KmrADP, KmrATPMg, KmrF6P, KmrFDP, KmtADP, KmtATPMg, KmtF6P, KmtFDP, L0, MgADP, MgATP, PEP, Vmax, Wr, Wt, n) = Vmax * n * (MgATP * F6P - MgADP * FDP / Keq) / (KirF6P * KmrATPMg) / (1 + KmrFDP / KirFDP * MgADP / KmrADP + KmrF6P / KirF6P * MgATP / KmrATPMg + KmrFDP / KirFDP * MgADP / KmrADP * F6P / KirF6P + MgATP / KmrATPMg * F6P / KirF6P + MgADP / KirADP * MgATP / KmrATPMg * F6P / KirF6P + (1 + (ATP - MgATP) / KirATP) * F6P / KirF6P + FDP / KirFDP + MgADP / KmrADP * FDP / KirFDP + KmrF6P / KirF6P * MgATP / KmrATPMg * FDP / KirFDP + Wr * KmrF6P / KirF6P * MgADP / KirADP * MgATP / KmrATPMg * FDP / KmrFDP) / (1 + L0 * ((1 + KmtFDP / KitFDP * MgADP / KmtADP + KmtF6P / KitF6P * MgATP / KmtATPMg + KmtFDP / KitFDP * MgADP / KmtADP * F6P / KitF6P + MgATP / KmtATPMg * F6P / KitF6P + MgADP / KitADP * MgATP / KmtATPMg * F6P / KitF6P + (1 + (ATP - MgATP) / KitATP) * F6P / KitF6P + FDP / KitFDP + MgADP / KmtADP * FDP / KitFDP + KmtF6P / KitF6P * MgATP / KmtATPMg * FDP / KitFDP + Wt * KmtF6P / KitF6P * MgADP / KitADP * MgATP / KmtATPMg * FDP / KmtFDP) * (1 + MgADP / KeftADP + PEP / KeftPEP + MgADP / KeftADP * PEP / KeftPEP) / ((1 + KmrFDP / KirFDP * MgADP / KmrADP + KmrF6P * MgATP / (KirF6P * KmrATPMg) + KmrFDP / KirFDP * MgADP / KmrADP * F6P / KirF6P + MgATP / KmrATPMg * F6P / KirF6P + MgADP / KirADP * MgATP / KmrATPMg * F6P / KirF6P + (1 + (ATP - MgATP) / KirATP) * F6P / KirF6P + FDP / KirFDP + MgADP / KmrADP * FDP / KirFDP + KmrF6P / KirF6P * MgATP / KmrATPMg * FDP / KirFDP + Wr * KmrF6P / KirF6P * MgADP / KirADP * MgATP / KmrATPMg * FDP / KmrFDP) * (1 + MgADP / KefrADP + PEP / KefrPEP + MgADP / KefrADP * PEP / KefrPEP)))^n)
- Function_for_TPI(DAP, GAP, Keq, KmDAP, KmGAP, Vmax) = Vmax * (DAP - GAP / Keq) / KmDAP / (1 + DAP / KmDAP + GAP / KmGAP)
- Function_for_GDH(BPG, GAP, Keq, KmBPG, KmGAP, KmNAD, KmNADH, KmP, NAD, NADH, P, Vmax) = Vmax * (P * GAP * NAD - BPG * NADH / Keq) / (KmP * KmGAP * KmNAD) / ((1 + P / KmP) * (1 + GAP / KmGAP) * (1 + NAD / KmNAD) + (1 + BPG / KmBPG) * (1 + NADH / KmNADH) - 1)
- Function_for_PGK(BPG, Keq, KmADPMg, KmATPMg, KmBPG, KmPGA3, MgADP, MgATP, PGA3, Vmax) = Vmax * (MgADP * BPG - MgATP * PGA3 / Keq) / (KmADPMg * KmBPG) / (1 + MgADP / KmADPMg + BPG / KmBPG + MgADP / KmADPMg * BPG / KmBPG + MgATP / KmATPMg + PGA3 / KmPGA3 + MgATP / KmATPMg * PGA3 / KmPGA3)
- Function_for_ENO(Keq, KmPEP, KmPGA2, PEP, PGA2, Vmax) = Vmax * (PGA2 - PEP / Keq) / KmPGA2 / (1 + PGA2 / KmPGA2 + PEP / KmPEP)
- Function_for_PYK(ADP, FDP, G6P, GL6P, KefrFDP, KefrG6P, KefrGL6P, KefrR5P, KefrRU5P, KefrS7P, KefrX5P, KeftATP, KeftSUCCOA, KirADP, KirATP, KirPEP, KirPYR, KirPyrATP, KitADP, KitATP, KitPEP, KitPYR, KitPyrATP, KmrADPMg, KmrPEP, KmtADPMg, KmtPEP, L0, MgADP, MgATP, PEP, PYR, R5P, RU5P, S7P, SUCCOA, Vmax, X5P, n) = Vmax * n * PEP * MgADP / (KirPEP * KmrADPMg) / (1 + KmrPEP / KirPEP * MgADP / KmrADPMg + MgATP / KirATP + MgADP / KmrADPMg * PEP / KirPEP + KmrADPMg / KmrADPMg * (1 + (ADP - MgADP) / KirADP) * PEP / KirPEP + PYR / KirPYR + MgATP / KirPyrATP * PYR / KirPYR) / (1 + L0 * ((1 + KmtPEP / KitPEP * MgADP / KmtADPMg + MgATP / KitATP + MgADP * PEP / (KitPEP * KmtADPMg) + (1 + (ADP - MgADP) / KitADP) * PEP / KitPEP + PYR / KitPYR + MgATP / KitPyrATP * PYR / KitPYR) * (1 + SUCCOA / KeftSUCCOA + MgATP * SUCCOA / (KeftATP * KeftSUCCOA)) / ((1 + KmrPEP / KirPEP * MgADP / KmrADPMg + MgATP / KirATP + MgADP / KmrADPMg * PEP / KirPEP + (1 + (ADP - MgADP) / KirADP) * PEP / KirPEP + PYR / KirPYR + MgATP / KirPyrATP * PYR / KirPYR) * (1 + FDP / KefrFDP + G6P / KefrG6P + GL6P / KefrGL6P + R5P / KefrR5P + RU5P / KefrRU5P + S7P / KefrS7P + X5P / KefrX5P)))^n)
- Function_for_ZWF(G6P, GL6P, KdG6P, KdGL6P, Keq, KmG6P, KmGL6P, KmNADP, KmNADPH, NADP, NADPH, Vmax) = Vmax * (G6P * NADP - GL6P * NADPH / Keq) / (KdG6P * KmNADP) / (1 + G6P / KdG6P + KmG6P / KdG6P * NADP / KmNADP + G6P / KdG6P * NADP / KmNADP + KmGL6P / KdGL6P * NADPH / KmNADPH + GL6P / KdGL6P * NADPH / KmNADPH)
- Function_for_RPE(Keq, KmRU5P, KmX5P, RU5P, Vmax, X5P) = Vmax * (RU5P - X5P / Keq) / KmRU5P / (1 + RU5P / KmRU5P + X5P / KmX5P)
- Function_for_RPI(E4P, Keq, KmE4P, KmR5P, KmRU5P, R5P, RU5P, Vmax) = Vmax * (RU5P - R5P / Keq) / KmRU5P / (1 + RU5P / KmRU5P + R5P / KmR5P + E4P / KmE4P)
- Function_for_F6P_E4P_TKT(E4P, F6P, Keq, kcat, tkt, tktC2) = kcat * (E4P * tktC2 - F6P * tkt / Keq)
- Function_for_S7P_R5P_TKT(Keq, R5P, S7P, kcat, tkt, tktC2) = kcat * (R5P * tktC2 - S7P * tkt / Keq)
- Function_for_F6P_GAP_TAL(F6P, GAP, Keq, kcat, tal, talC3) = kcat * (GAP * talC3 - F6P * tal / Keq)
- Function_for_S7P_E4P_TAL(E4P, Keq, S7P, kcat, tal, talC3) = kcat * (S7P * tal - E4P * talC3 / Keq)
- Function_for_PPC(ACCOA, ASP, CIT, CYS, FDP, FUM, HCO3, KdrOAA, KdrPEP, KdtOAA, KdtPEP, KefrACCOA, KefrASP, KefrCIT, KefrCYS, KefrFDP, KefrFDPACCOA, KefrFUM, KefrMAL, KefrSUC, KeftACCOA, KeftASP, KeftCIT, KeftCYS, KeftFDP, KeftFDPACCOA, KeftFUM, KeftMAL, KeftSUC, Keq, KmrHCO3, KmrOAA, KmrP, KmrPEP, KmtHCO3, KmtOAA, KmtP, KmtPEP, L0, MAL, OAA, P, PEP, SUC, Vmax, n) = Vmax * n * (PEP * HCO3 - OAA * P / Keq) / (KdrPEP * KmrHCO3) / (1 + KmrPEP / KdrPEP * HCO3 / KmrHCO3 + KmrOAA / KdrOAA * P / KmrP + OAA / KdrOAA + P / KmrP * OAA / KdrOAA + HCO3 / KmrHCO3 * PEP / KdrPEP + PEP / KdrPEP) / (1 + L0 * ((1 + ACCOA / KeftACCOA + FDP / KeftFDP + FDP / KeftFDP * ACCOA / KeftFDPACCOA) * (1 + KmtPEP / KdtPEP * HCO3 / KmtHCO3 + KmtOAA / KdtOAA * P / KmtP + OAA / KdtOAA + P / KmtP * OAA / KdtOAA + HCO3 / KmtHCO3 * PEP / KdtPEP + PEP / KdtPEP) * (1 + ASP / KeftASP + CYS / KeftCYS + CIT / KeftCIT + FUM / KeftFUM + MAL / KeftMAL + SUC / KeftSUC) / ((1 + ACCOA / KefrACCOA + FDP / KefrFDP + FDP / KefrFDP * ACCOA / KefrFDPACCOA) * (1 + KmrPEP / KdrPEP * HCO3 / KmrHCO3 + KmrOAA / KdrOAA * P / KmrP + OAA / KdrOAA + P / KmrP * OAA / KdrOAA + HCO3 / KmrHCO3 * PEP / KdrPEP + PEP / KdrPEP) * (1 + ASP / KefrASP + CYS / KefrCYS + CIT / KefrCIT + FUM / KefrFUM + MAL / KefrMAL + SUC / KefrSUC)))^n)
- Function_for_PCK(ADP, HCO3, Keq, KmADP, KmATP, KmHCO3, KmOAA, KmPEP, MgADP, MgATP, OAA, PEP, Vmax) = Vmax * (MgATP * OAA - HCO3 * MgADP * PEP / Keq) / (KmATP * KmOAA) / (1 + HCO3 / KmHCO3 + HCO3 / KmHCO3 * ADP / KmADP + MgADP / KmADP + MgATP / KmATP + OAA / KmOAA + MgATP / KmATP * OAA / KmOAA + HCO3 / KmHCO3 * PEP / KmPEP + PEP / KmPEP + HCO3 / KmHCO3 * MgADP / KmADP * PEP / KmPEP + MgADP / KmADP * PEP / KmPEP)
- Function_for_PGL(G6P, GL6P, Keq, KiG6P, KmGL6P, KmPGN, PGN, Vmax) = Vmax * (GL6P - PGN / Keq) / KmGL6P / (1 + GL6P / KmGL6P + PGN / KmPGN + G6P / KiG6P)
- Function_for_FBP(AMP, F6P, FDP, KdFDPMg, KirAMP, KirAMPFDP, KirF6P, KirF6PMg, KirFDP, KirFDPMg, KirFDPMgMg, KirP, KirPF6P, KirPF6PMg, KirPMg, KitAMP, KitAMPFDP, KitF6P, KitF6PMg, KitFDP, KitFDPMg, KitFDPMgMg, KitP, KitPF6P, KitPF6PMg, KitPMg, KmrFDP, KmrMg, KmtFDP, KmtMg, L0, MG, MgFDP, P, Vmax, n) = Vmax * n * MgFDP / KirFDPMg / (1 + KmrFDP / KirFDP * MG / KmrMg + P / KirP + P / KirP * MG / KirPMg + F6P / KirF6P + F6P / KirF6P * MG / KirF6PMg + P / KirP * F6P / KirPF6P + P / KirP * F6P / KirPF6P * MG / KirPF6PMg + (FDP - MgFDP) / KirFDP + KdFDPMg / KmrMg * MgFDP / KirFDP + AMP / KirAMP + MgFDP / KirFDPMg + MgFDP / KirFDPMg * MG / KirFDPMgMg + AMP / KirAMP * (FDP - MgFDP) / KirAMPFDP) / (1 + L0 * ((1 + KmtFDP / KitFDP * MG / KmtMg + P / KitP + P / KitP * MG / KitPMg + F6P / KitF6P + F6P / KitF6P * MG / KitF6PMg + P / KitP * F6P / KitPF6P + P / KitP * F6P / KitPF6P * MG / KitPF6PMg + (FDP - MgFDP) / KitFDP + KdFDPMg / KmtMg * MgFDP / KitFDP + AMP / KitAMP + MgFDP / KitFDPMg + MgFDP / KitFDPMg * MG / KitFDPMgMg + AMP / KitAMP * (FDP - MgFDP) / KitAMPFDP) / (1 + KmrFDP / KirFDP * MG / KmrMg + P / KirP + P / KirP * MG / KirPMg + F6P / KirF6P + F6P / KirF6P * MG / KirF6PMg + P / KirP * F6P / KirPF6P + P / KirP * F6P / KirPF6P * MG / KirPF6PMg + (FDP - MgFDP) / KirFDP + KdFDPMg / KmrMg * MgFDP / KirFDP + AMP / KirAMP + MgFDP / KirFDPMg + MgFDP / KirFDPMg * MG / KirFDPMgMg + AMP / KirAMP * (FDP - MgFDP) / KirAMPFDP))^n)
- Function_for_PPS(ADP, AKG, AMP, ATP, KdADPMg, KdAMP, KdATPMg, KdATPMgPPS, KdMg, KdP, KdPEP, KdPYR, KefADP, KefAKG, KefATP, KefOAA, Keq, KmAMP, KmATPMg, KmP, KmPEP, KmPYR, MG, MgADP, MgATP, OAA, P, PEP, PYR, Vmax, W, alpha) = Vmax * (MgATP * PYR - AMP * PEP * P * MG / Keq) / (KmATPMg * KmPYR) / (MgATP / KmATPMg + alpha * P / KdP * MgATP / KmATPMg + alpha * AMP / KdAMP * MgATP / KmATPMg + alpha * P / KdP * AMP / KdAMP * MgATP / KmATPMg + alpha * MG / KdMg * P / KmP * AMP / KdAMP * MgATP / KdATPMgPPS / (W * (1 + MG / KdMg)) + MgATP / KmATPMg * AKG / KefAKG + (1 + MG / KdMg) * AKG / KefAKG * PEP / KmPEP / W + MgATP / KmATPMg * OAA / KefOAA + (1 + MG / KdMg) * OAA / KefOAA * PEP / KmPEP / W + MG / KdMg * P / KmP * AMP / KdAMP / W + alpha * P / KdP * AMP / KdAMP * PEP / KmPEP / W + alpha * MG / KdMg * P / KmP * AMP / KdAMP * PEP / KmPEP / W + alpha * (1 + MG / KdMg) * (KmAMP / KdAMP * P / KmP * PEP / KmPEP + AMP / KdAMP * PEP / KmPEP) / W + (1 + MG / KdMg) * PYR / KmPYR + MgATP / KmATPMg * PYR / KmPYR + KdADPMg / KdMg * P / KmP * MgADP / KefADP * AMP / KdAMP / (W * (1 + MG / KdMg)) + (ADP - MgADP) / KefADP * PYR / KmPYR + KdATPMg / KdMg * P / KmP * AMP / KdAMP * MgATP / KefATP / (W * (1 + MG / KdMg)) + (ATP - MgATP) / KefATP * PYR / KmPYR + (1 + MG / KdMg) * PEP / KmPEP / W + alpha * (1 + MG / KdMg) * PEP / KdPEP * PYR / KmPYR + (1 + MG / KdMg) * PYR / KdPYR * PEP / KmPEP / W)
- Function_for_GND(ATP, FDP, HCO3, KdHCO3, KdHCO3NADPH, KdNADP, KdNADPH, KdRu5P, KefATP, KefFbP, KefNADPATP, KefNADPFbP, Keq, KmHCO3, KmNADP, KmNADPH, KmPGN, KmRU5P, NADP, NADPH, PGN, RU5P, Vmax) = Vmax * (NADP * PGN - NADPH * RU5P * HCO3 / Keq) / (KdNADP * KmPGN) / (1 + NADP / KdNADP + FDP / KefFbP + NADP / KdNADP * FDP / KefNADPFbP + KmNADP / KdNADP * PGN / KmPGN + NADP / KdNADP * PGN / KmPGN + ATP / KefATP + ATP / KefNADPATP * KmNADP / KdNADP * PGN / KmPGN + HCO3 / KdHCO3 + NADPH / KdNADPH + RU5P / KdRu5P + HCO3 / KdHCO3 * NADPH / KdHCO3NADPH + HCO3 / KdHCO3 * KmNADPH / KdHCO3NADPH * RU5P / KmRU5P + HCO3 / KdHCO3 * NADPH / KdHCO3NADPH * RU5P / KmRU5P + KmHCO3 / KdHCO3 * NADPH / KdHCO3NADPH * RU5P / KmRU5P)
- Function_for_MAD(ACCOA, ASP, ATP, COA, KefrACCOA, KefrASP, KefrATP, KefrCOA, KeftACCOA, KeftASP, KeftATP, KeftCOA, KirNAD, KitNAD, KmrMAL, KmrMg, KmrMn, KmrNAD, KmtMAL, KmtMg, KmtMn, KmtNAD, L0, MAL, MG, MN, NAD, Vmax, n) = Vmax * n * MAL * NAD / (KmrMAL * KirNAD) / (1 + KmrNAD / KirNAD * MAL / KmrMAL + NAD / KirNAD + MAL / KmrMAL * NAD / KirNAD) * (MG / KmrMg + MN / KmrMn) / (1 + MG / KmrMg + MN / KmrMn) / (1 + L0 * ((1 + ASP / KeftASP) * (1 + MG / KmtMg + MN / KmtMn) * (1 + ATP / KeftATP) * (1 + ACCOA / KeftACCOA + COA / KeftCOA) * (1 + KmtNAD / KitNAD * MAL / KmtMAL + NAD / KitNAD + MAL / KmtMAL * NAD / KitNAD) / ((1 + ASP / KefrASP) * (1 + MG / KmrMg + MN / KmrMn) * (1 + ATP / KefrATP) * (1 + ACCOA / KefrACCOA + COA / KefrCOA) * (1 + KmrNAD / KirNAD * MAL / KmrMAL + NAD / KirNAD + MAL / KmrMAL * NAD / KirNAD)))^n)
- Function_for_PDH(ACCOA, COA, HCO3, Keq, KmACCOA, KmCOA, KmHCO3, KmNAD, KmNADH, KmPYR, NAD, NADH, PYR, Vmax) = Vmax * (COA * NAD * PYR - ACCOA * NADH * HCO3 / Keq) / (KmCOA * KmNAD * KmPYR) / (ACCOA / KmACCOA + NADH / KmNADH + ACCOA / KmACCOA * NADH / KmNADH + COA / KmCOA * NADH / KmNADH + ACCOA / KmACCOA * COA / KmCOA * NADH / KmNADH + NAD / KmNAD * NADH / KmNADH + COA / KmCOA * NAD / KmNAD * NADH / KmNADH + ACCOA / KmACCOA * PYR / KmPYR + ACCOA / KmACCOA * COA / KmCOA * PYR / KmPYR + COA / KmCOA * (1 + NAD / KmNAD) * PYR / KmPYR + NAD / KmNAD * (1 + COA / KmCOA + PYR / KmPYR)) / (1 + HCO3 / KmHCO3)
- Function_for_GLT(ACCOA, AKG, ATP, CIT, COA, KdACCOA0, KdcsCIT, KdcsCOA, KdcsOAA, Keq, Ki1AKG, Ki1NADH, Ki2AKG, Ki2NADH, KiATP, KmACCOA0, KmOAA0, KmcsCIT, KmcsCOA, NADH, OAA, Vmax) = Vmax * (ACCOA * OAA - CIT * COA / Keq) / (KdACCOA0 * KmOAA0) / (ACCOA / KdACCOA0 * (1 + AKG / Ki1AKG + NADH / Ki1NADH) + ACCOA / KdACCOA0 * OAA / KmOAA0 * (1 + AKG / Ki2AKG + NADH / Ki2NADH) + (1 + ATP / KiATP) * (1 + KmACCOA0 / KdACCOA0 * OAA / KmOAA0) + KmcsCOA / KdcsCOA * CIT / KmcsCIT + KmcsCOA / KdcsCOA * ACCOA / KdACCOA0 * CIT / KmcsCIT + COA / KdcsCOA + CIT / KmcsCIT * OAA / KmOAA0 + ACCOA / KdACCOA0 * CIT / KdcsCIT * OAA / KmOAA0 + KmACCOA0 / KdACCOA0 * COA / KdcsCOA * OAA / KmOAA0 + CIT / KmcsCIT * COA / KdcsCOA * OAA / KdcsOAA)
- Function_for_ACN_1(ACO, CIT, ICIT, Keq, KmACO, KmCIT, KmICIT, Vmax) = Vmax * (CIT - ACO / Keq) / KmCIT / (1 + CIT / KmCIT + ACO / KmACO + ICIT / KmICIT)
- Function_for_X5P_GAP_TKT(GAP, Keq, X5P, kcat, tkt, tktC2) = kcat * (tkt * X5P - GAP * tktC2 / Keq)
- Function_for_ACEK_1(ADP, ATP, Keq, icd, icdP, k) = k * (ATP * icd - ADP * icdP / Keq)
- Function_for_EDD(KDPG, Keq, KmKDPG, KmPGN, PGN, Vmax) = Vmax * (PGN - KDPG / Keq) / KmPGN / (1 + PGN / KmPGN + KDPG / KmKDPG)
- Function_for_CYA(ATP, CAMP, Keq, P, k, eiiaP, KaeiiaP) = k * (ATP - CAMP * P^2 / Keq) * eiiaP / (eiiaP + KaeiiaP)
- Function_for_GLC_FEED(FEED, cell, extracellular) = cell * FEED / extracellular
- Function_for_SQR(FADH2, Q, FAD, QH2, Keq, Vmax) = Vmax * (FADH2 * Q - FAD * QH2 / Keq)
- Function_for_LPD(AKG, COA, KdAKG, KmAKG, KmCOA, KmNAD, NAD, Vmax, alpha) = Vmax * COA * AKG * NAD * (1 - AKG / KdAKG) / (KmCOA * KmAKG * KmNAD) / (COA / KmCOA * AKG / KmAKG + COA / KmCOA * NAD / KmNAD + AKG / KmAKG * NAD / KmNAD + COA / KmCOA * AKG / KmAKG * NAD / KmNAD - AKG / KdAKG * (COA / KmCOA * AKG / KmAKG + AKG / KmAKG * NAD / KmNAD + alpha * COA / KmCOA * AKG / KmAKG * NAD / KmNAD))
- Function_for_FUMA(FUM, Keq, KmFUM, KmMAL, MAL, Vmax) = Vmax * (FUM - MAL / Keq) / KmFUM / (1 + FUM / KmFUM + MAL / KmMAL)
- Function_for_NDH1(Vmax, Hin, Hout, NADH, Q, NAD, QH2, Keq) = Vmax / (1 + (ln(Hout / Hin) / ln(10))^2) * (NADH * Q - NAD * QH2 / Keq)
- Function_for_ACN_2(ACO, CIT, ICIT, Keq, KmACO, KmCIT, KmICIT, Vmax) = Vmax * (ACO - ICIT / Keq) / KmACO / (1 + ACO / KmACO + ICIT / KmICIT + CIT / KmCIT)
- Function_for_ADK(ADP, AMP, ATP, Keq, k) = k * (AMP * ATP - ADP^2 / Keq)
- Function_for_ATP_SYN(Vmax, Hin, Hout, ADP, P, ATP, Keq) = Vmax * (ln(Hout / Hin) / ln(10))^4 / (1 + (ln(Hout / Hin) / ln(10))^4) * (ADP * P - ATP / Keq)
- Function_for_SK(ADP, ATP, COA, Keq, KmADP, KmATP, KmCOA, KmP, KmSUC, KmSUCCOA, P, SUC, SUCCOA, Vmax) = Vmax * (ADP * SUCCOA * P - ATP * COA * SUC / Keq) / (KmADP * KmSUCCOA * KmP) / ((1 + ADP / KmADP) * (1 + SUCCOA / KmSUCCOA) * (1 + P / KmP) + (1 + ATP / KmATP) * (1 + COA / KmCOA) * (1 + SUC / KmSUC) - 1)
- Function_for__1_3_GlyK(Vmax, A, B, Kia, Kmb, Km) = Vmax * A * B / (Kia * Kmb + Kmb * A + Km * B + A * B)
- Function_for_DOS(AMP, CAMP, Keq, k) = k * (CAMP - AMP / Keq)
- Function_for_PNT(Keq, NAD, NADH, NADP, NADPH, k) = k * (NAD * NADPH - NADH * NADP / Keq)
- Function_for_PTS_4(G6P, GLCx, KmG6P, KmGLC, cell, eiicb, eiicbP, kF, kR) = cell * (kF * eiicbP * GLCx / (KmGLC + GLCx) - kR * eiicb * G6P / (KmG6P + G6P))
- Function_for_PTS_0(KmPEP, KmPYR, PEP, PYR, ei, eiP, kF, kR) = kF * ei * PEP^2 / (KmPEP^2 + PEP^2) - kR * eiP * PYR^2 / (KmPYR^2 + PYR^2)
- Function_for_ATP_MAINTENANCE(Vmax, ADP, P, ATP, Keq) = Vmax * (ATP - ADP * P / Keq)
- Function_for_ACK(ACEx, ACP, ADP, ATP, Keq, KmACE, KmACP, KmADP, KmATP, Vmax, cell) = cell * Vmax * (ACP * ADP - ACEx * ATP / Keq) / (KmACP * KmADP) / ((1 + ACP / KmACP + ACEx / KmACE) * (1 + ADP / KmADP + ATP / KmATP))
- Function_for_ACEB(ACCOA, COA, GLX, Keq, KmACCOA, KmCOA, KmGLX, KmMAL, MAL, Vmax) = Vmax * (ACCOA * GLX - COA * MAL / Keq) / (KmACCOA * KmGLX) / ((1 + ACCOA / KmACCOA) * (1 + GLX / KmGLX) + (1 + COA / KmCOA) * (1 + MAL / KmMAL) - 1)
- Function_for_ACS(ACEx, ATP, COA, KmACE, KmATP, KmCOA, Vmax, cell) = cell * Vmax * ACEx * ATP * COA / (KmACE * KmATP * KmCOA) / ((1 + ACEx / KmACE) * (1 + ATP / KmATP) * (1 + COA / KmCOA))
- Function_for_MQO(Keq, KmMAL, KmOAA, KmQ, KmQH2, MAL, OAA, Q, QH2, Vmax) = Vmax * (MAL * Q - OAA * QH2 / Keq) / (KmMAL * KmQ) / ((1 + MAL / KmMAL) * (1 + Q / KmQ) + (1 + OAA / KmOAA) * (1 + QH2 / KmQH2) - 1)
- Function_for_ACEA(GLX, ICIT, KdICITsuc, KdPEP, KdPEPglx, KdPEPicit, KdPGA3, KdSUC, Keq, KmGLX, KmICIT, KmSUC, PEP, PGA3, SUC, Vmax) = Vmax * (ICIT - GLX * SUC / Keq) / KmICIT / (1 + ICIT / KmICIT * (1 + PEP / KdPEPicit) + SUC / KdSUC * (1 + ICIT / KdICITsuc) + KmSUC / KdSUC * GLX / KmGLX * (1 + PEP / KdPEPglx) + GLX / KmGLX * SUC / KdSUC + PEP / KdPEP + PGA3 / KdPGA3)
- Function_for_ICD(AKG, ICIT, Keq, KmAKG, KmICIT, KmNADP, KmNADPH, NADP, NADPH, icd, kcat) = icd * kcat * (ICIT * NADP - AKG * NADPH / Keq) / (KmICIT * KmNADP) / ((1 + ICIT / KmICIT) * (1 + NADP / KmNADP) + (1 + AKG / KmAKG) * (1 + NADPH / KmNADPH) - 1)
- Function_for_SDH(FUM, KefFUM, KefSUC, Keq, KmFUM, KmQ, KmQH2, KmSUC, Q, QH2, SUC, Vmax) = Vmax * (SUC * Q - FUM * QH2 / Keq) / (KefSUC * KmQ) / (1 + FUM / KefFUM + KmSUC / KefSUC * Q / KmQ + KmFUM / KefFUM * QH2 / KmQH2 + FUM / KefFUM * QH2 / KmQH2 + SUC / KefSUC + SUC / KefSUC * Q / KmQ)
- Function_for_MDH(Keq, KiNAD, KiNADH, KiOAA, KmMAL, KmNAD, KmNADH, KmOAA, MAL, NAD, NADH, OAA, Vmax) = Vmax * (NADH * OAA - MAL * NAD / Keq) / (KiNADH * KmOAA) / (1 + KmNAD / KiNAD * MAL / KmMAL + NAD / KiNAD + MAL / KmMAL * NAD / KiNAD + NADH / KiNADH + KmNAD / KiNAD * MAL / KmMAL * NADH / KiNADH + KmNADH / KiNADH * OAA / KmOAA + KmNADH / KiNADH * NAD / KiNAD * OAA / KmOAA + MAL * NAD * OAA / (KiNAD * KiOAA * KmMAL) + NADH / KiNADH * OAA / KmOAA + Keq * KiNADH * KmOAA / (KiNAD * KmMAL) * KmNAD / KiNAD * MAL / KmMAL * NADH / KmNADH * OAA / KiOAA)
- Function_for_ACEK_2(Keq, P, icd, icdP, k) = k * (icdP - icd * P / Keq)
- Function_for_EDA(GAP, KDPG, Keq, KmGAP, KmKDPG, KmPYR, PYR, Vmax) = Vmax * (KDPG - GAP * PYR / Keq) / KmKDPG / (1 + KDPG / KmKDPG + (1 + GAP / KmGAP) * (1 + PYR / KmPYR) - 1)
- Function_for_PTA(ACCOA, ACP, COA, Keq, KiACCOA, KiACP, KiCOA, KiP, KmACP, KmP, P, Vmax) = Vmax * (ACCOA * P - ACP * COA / Keq) / (KiACCOA * KmP) / (1 + ACCOA / KiACCOA + P / KiP + ACP / KiACP + COA / KiCOA + ACCOA * P / (KiACCOA * KmP) + ACP * COA / (KmACP * KiCOA))
- Function_for_CYTBO(Vmax, Hin, Hout, Keq, O2, QH2, Q) = Vmax / (1 + (ln(Hout / Hin) / ln(10))^2) * (QH2^2 * O2 - Q^2 / Keq)
- Function_for_NDH2(Vmax, NADH, Q, NAD, QH2, Keq) = Vmax * (NADH * Q - NAD * QH2 / Keq)
- Function_for_GROWTH(Vmax, G6P, E4P, PGA3, OAA, AKG, PYR, R5P, PEP, GAP, F6P, NADPH, ACCOA, NAD, ATP, KmG6P, KmE4P, KmPGA3, KmOAA, KmAKG, KmPYR, KmR5P, KmPEP, KmGAP, KmF6P, KmNADPH, KmACCOA, KmNAD, KmATP) = Vmax * G6P * E4P * PGA3 * OAA * AKG * PYR * R5P * PEP * GAP * F6P * NADPH * ACCOA * NAD * ATP / (KmG6P * KmE4P * KmPGA3 * KmOAA * KmAKG * KmPYR * KmR5P * KmPEP * KmGAP * KmF6P * KmNADPH * KmACCOA * KmNAD * KmATP) / ((1 + G6P / KmG6P) * (1 + E4P / KmE4P) * (1 + PGA3 / KmPGA3) * (1 + OAA / KmOAA) * (1 + AKG / KmAKG) * (1 + PYR / KmPYR) * (1 + R5P / KmR5P) * (1 + PEP / KmPEP) * (1 + GAP / KmGAP) * (1 + F6P / KmF6P) * (1 + NADPH / KmNADPH) * (1 + ACCOA / KmACCOA) * (1 + NAD / KmNAD) * (1 + ATP / KmATP))
- Function_for_GL6P_HYDROLYSIS(KGl6Phydrol, GL6P, PGN, KeqGl6Phydrol) = KGl6Phydrol * (GL6P - PGN / KeqGl6Phydrol)
- Function_for_PIT(Vmax, Hout, Hin, Pp, KmPp, Kr, P, KmP) = Vmax * ((ln(Hout / Hin) / ln(10))^2 / (1 + (ln(Hout / Hin) / ln(10))^2) * Pp / (KmPp + Pp) - Kr / (1 + (ln(Hout / Hin) / ln(10))^2) * P / (KmP + P))
- Function_for_XCH_RMM(Vmax, S, P, Km) = Vmax * (S / Km - P / Km) / (1 + S / Km + P / Km)
- Function_for__1_6_AspAT(A, B, P, Q, Keq, Kma, Kmp, Kmb, Kmq, Vmax) = Vmax * (A * B - P * Q / Keq) / (Kmb * A + Kma * B + Kma * Kmb * P / Kmp + Kma * Kmb * Q / Kmq + A * B + A * P * Kmb / Kmp + B * Q * Kma / Kmq + Kma * Kmb * P * Q / (Kmp * Kmq))
- Function_for__1_4_AccC(Vmax, A, Kma, P, Kip, B, Kmb) = Vmax * A / (Kma * (1 + P / Kip) + A) * B / (Kmb + B)
- Function_for__1_1_G3pD(Vmax, A, B, P, Q, Keq, Kma, Kmb, Kmp, Kmq) = Vmax * (A * B - P * Q / Keq) / (Kma * Kmb) / ((1 + A / Kma) * (1 + B / Kmb) + (1 + P / Kmp) * (1 + Q / Kmq) - 1)
- Rate_Law_for__1_8_GlyDh(Vmax, H3, J3, L3, I3, K3) = Vmax * (H3 / J3)^L3 / (1 + (H3 / J3)^L3) * (I3 / K3)^L3 / (1 + (I3 / K3)^L3)
- Function_for__6_1_3hpcoaS(Vmax, ACEx, ATP, COA, KmACE, KmATP, KmCOA) = Vmax * ACEx * ATP * COA / (KmACE * KmATP * KmCOA) / ((1 + ACEx / KmACE) * (1 + ATP / KmATP) * (1 + COA / KmCOA))

Parameters
FEED = 0; KdADPMg = 1.27771; KdATPMg = 0.0847634; KdFDPMg = 5.81; KmICIT_ACN = 9.31352; KmCIT_ACN = 0.0628882; KmACO_ACN = 0.02001; KeqNDH = 27.6193

This is Oliveira2020 - Malonyl-CoA pathway for Acrylic Acid production from glycerol (BioModels MODEL2010040007).



Malonyl-CoA pathway for Acrylic Acid production from glycerol. (part 2 of 2)